ABCC4
Type: protein
Organism: Homo sapiens
Identifier: O15439
Protein name: ATP-binding cassette sub-family C member 4

Targets:
ABCC4 up-regulates the activity of BLOC-1 (complex) by binding. PMID 23805129
ABCC4 up-regulates the quantity of sphingosine 1-phosphate (small molecule) by relocalization. PMID 29304533